MNXR206150: reaction in the MetaNetX namespace

Reaction: Protein N6,N6,N6-trimethyl-L-lysine [side 1] = Protein N6,N6,N6-trimethyl-L-lysine [side 2]
Mass and charge balanced. Transport between compartments.
Compounds:
- Protein N6,N6,N6-trimethyl-L-lysine (MNXM1563863; vmhM:Ntmelys), C10H20N3O2*2, charge 1, SMILES [*]NC(=O)[C@H](CCCC[N+](C)(C)C)NC([*])=O

The same reaction in each source database:
- VMH NTMELYStner: Protein N6,N6,N6-trimethyl-L-lysine [nucleus] => Protein N6,N6,N6-trimethyl-L-lysine [endoplasmic reticulum]
